A lipid-related gene of Macaca mulatta (LIPID MAPS Proteome Database).

The entry described above is Nsg2, neuron specific gene family member 2 (Macaca mulatta).